Curated chemical-gene interactions, Comparative Toxicogenomics Database
Organism: Poeciliopsis lucida

The compound results in decreased activity of protein:
- CAT, GSR (PMID 19720136)

Compound: cyanoginosin LR (MeSH C057862)
